A KEGG ortholog group

The ortholog described above: antitoxin VapB7
KEGG ortholog K28263
Symbol: vapB7
